5-hydroxymethylfurfural
Homo sapiens, Comparative Toxicogenomics Database, MeSH C008046

5-hydroxymethylfurfural affects the activity of protein:
- SULT1A1 (PMID 22563731)

Interactions in context:
- SULT1A1 protein affects the metabolism of 5-hydroxymethylfurfural (PMID 22349055)
- [SULT1A1 protein co-treated with SULT1A2 protein] results in increased susceptibility to 5-hydroxymethylfurfural (PMID 22006426)
- SULT1A1 protein results in increased activity of 5-hydroxymethylfurfural (PMID 22006426)
- SULT1A1 protein results in increased metabolism of 5-hydroxymethylfurfural (PMID 25370010)
- SULT1A2 protein results in increased activity of 5-hydroxymethylfurfural (PMID 22006426)
